2-O-alpha-mannosyl-D-glycerate degradation (MetaCyc pathway; reactions matched in BKMS-react)

1. 2-O-(6-phospho-alpha-D-mannosyl)-D-glycerate + H2O = D-mannose 6-phosphate + D-glycerate
   enzyme:  (EC 3.2.1); mannosylglycerate hydrolase (EC 3.2.1.170)
   note: natural substrates
   ids: MetaCyc RXN0-5216; BRENDA BS416160
2. ATP + D-glycerate = ADP + 2-phospho-D-glycerate
   enzyme: glycerate 2-kinase (EC 2.7.1.165) [Escherichia coli K-12 garK]
   note: natural substrates
   ids: KEGG R08572; MetaCyc GKI-RXN; SABIO-RK 11393; BRENDA BR48991
Gene names in square brackets are Swiss-Prot proteins with that EC number.